SFT2D3 (Homo sapiens): relations recorded in Comparative Toxicogenomics Database
This database curates links between chemicals and genes. Its gene-to-gene pairs are inferred by rule, often only because both genes are linked to the same chemical, so the cited papers may not show a direct effect.

SFT2D3 is affected by CGP 52608 [PMID 28238834]; acetaldehyde [PMID 23416264]; aflatoxin B1 [PMID 27153756]; all-trans-retinoic acid [PMID 33167477]; atrazine [PMID 22378314]; avobenzone [PMID 31016361]; benzo[a]pyrene [PMID 27901495]; bortezomib [PMID 20977926]; butanal [PMID 26079696]; cobalt dichloride [PMID 19320972]; copper(II) sulfate [PMID 19549813]; cyclosporin A [PMID 25562108]; lead(0) [PMID 28903495]; sunitinib [PMID 31533062]; urethane [PMID 28818685]; valproic acid [PMID 23179753, 29154799].
SFT2D3 is in a complex with RORA.